# Sulfoquinovose degradation, sulfoglycolytic Embden-Meyerhof pathway, beta-sulfoquinovose => (S)-DHPS
KEGG module M01049
Type: Pathway module

Reaction steps:
1. 6-Sulfo-beta-D-quinovose => 6-Deoxy-6-sulfo-D-fructose. 6-Sulfo-beta-D-quinovose <=> 6-Deoxy-6-sulfo-D-fructose (R10765, EC 5.3.1.31); catalysed by sulfoquinovose isomerase (yihS, K18479). Genes: E. coli yihS.
2. 6-Deoxy-6-sulfo-D-fructose => 6-Deoxy-6-sulfo-D-fructose 1-phosphate. ATP + 6-Deoxy-6-sulfo-D-fructose <=> ADP + 6-Deoxy-6-sulfo-D-fructose 1-phosphate (R10970, EC 2.7.1.184); catalysed by sulfofructose kinase (yihV, K18478). Genes: E. coli yihV.
3. 6-Deoxy-6-sulfo-D-fructose 1-phosphate => (2S)-3-Sulfolactaldehyde. 6-Deoxy-6-sulfo-D-fructose 1-phosphate <=> Glycerone phosphate + (2S)-3-Sulfolactaldehyde (R10760, EC 4.1.2.57); catalysed by sulfofructosephosphate aldolase (yihT, K01671). Genes: E. coli yihT.
4. (2S)-3-Sulfolactaldehyde => (2S)-2,3-Dihydroxypropane-1-sulfonate. (2S)-2,3-Dihydroxypropane-1-sulfonate + NAD+ <=> (2S)-3-Sulfolactaldehyde + NADH + H+ (R10719, EC 1.1.1.373); catalysed by 4-hydroxybutyrate dehydrogenase / sulfolactaldehyde 3-reductase (yihU, K08318). Genes: E. coli yihU.

Required orthologs, block by block:
1. sulfoquinovose isomerase (yihS, K18479)
2. sulfofructose kinase (yihV, K18478)
3. sulfofructosephosphate aldolase (yihT, K01671)
4. 4-hydroxybutyrate dehydrogenase / sulfolactaldehyde 3-reductase (yihU, K08318)

Logical definition:
K18479 K18478 K01671 K08318

Pathways:
Sulfoquinovose metabolism (map00566)
Metabolic pathways (map01100)
